serine biosynthesis

Organism: Mus musculus
Source: MouseCyc (gene list; steps from MetaCyc)

Identifier: SERSYN-PWY
Pathway class: L-serine Biosynthesis
Part of: superpathway of L-serine and glycine biosynthesis I; superpathway of sulfate assimilation and cysteine biosynthesis
Linked pathways: 3-phospho-D-glycerate -> glycolysis I (from glucose 6-phosphate); L-serine -> L-tryptophan biosynthesis -> glycine biosynthesis I -> L-cysteine biosynthesis I; 3-phospho-D-glycerate -> Glycolysis
Expected taxonomic range: Archaea; Eukaryota; Bacteria
References: PMID 11354602

Summary (from the reference record of this pathway):
About This Pathway

Serine biosynthesis is a major metabolic pathway in Escherichia coli K-12. Its end product, L-serine, is not only used in protein synthesis, but also as a precursor for the biosynthesis of glycine, cysteine, tryptophan, and phospholipids. In addition, it directly or indirectly serves as a source of one-carbon units for the biosynthesis of various compounds.

Regulation of the pathway is mainly accomplished by feedback inhibition of the enzyme that catalyzes the first committed step, D-3-phosphoglycerate dehydrogenase. The second enzyme in the pathway, 3-phosphoserine aminotransferase, requires pyridoxal 5'-phosphate (PLP) as a cofactor and is also required for the biosynthesis of PLP itself. Thus the cell must ensure that the supply of PLP is adequate. Little biochemical work has been done on the final enzyme of the pathway, phosphoserine phosphatase.

Review: Stauffer, G., Regulation of Serine, Glycine, and One-Carbon Biosynthesis. Module 3.6.1.2, in [ECOSAL].

Serine Biosynthesis in Plants

Serine biosynthesis in plants proceeds by two pathways, the so called phosphorylated pathway and the glycolate pathway. In the phosphorylated pathway (depicted here), serine is derived from 3-phosphoglycerate, an intermediate of glycolysis. This pathway also operates in bacteria, yeast, and animals. In the glycolate pathway, which is part of photorespiration ( photorespiration), serine is derived from glycolate via glycine. The glycolate pathway dominates in the photosynthetic tissues. Most of the serine produced in this pathway continues with the photorespiration pathway and is returned to Calvin cycle via hydroxypyruvate and glycerate. The phosphorylated pathway is thought to contribute to serine biosynthesis in the dark and in non-photosynthetic tissues. Genes of the phosphorylated pathway are upregulated by high salinity, flood and cold. It indicates that the phosphorylated pathway is also important in supplying serine under environmental stresses.

Reactions in order:
1. 3-phospho-D-glycerate + NAD+ <=> H+ + 3-phosphooxypyruvate + NADH (EC 1.1.1.95; PGLYCDEHYDROG-RXN)
2. L-glutamate + 3-phosphooxypyruvate <=> O-phospho-L-serine + 2-oxoglutarate (EC 2.6.1.52; PSERTRANSAM-RXN)
3. O-phospho-L-serine + H2O => L-serine + phosphate (EC 3.1.3.3; RXN0-5114; location: periplasm (sensu Gram-negative Bacteria), cytosol)

Genes (4): Psat1, Phgdh, Vps29, Psph
